MNXR171444: methylphosphonate,2-oxoglutarate:oxygen oxidoreductase (1-hydroxylating)

Reaction: 2-oxoglutarate + methylphosphonate + O2 = CO2 + succinate + hydroxymethylphosphonate
Mass and charge balanced.
Compounds:
- 2-oxoglutarate (MNXM1368744; chebi:16810), C5H4O5, charge -2, SMILES O=C([O-])CCC(=O)C(=O)[O-]
- methylphosphonate (MNXM19346; chebi:68684), CH4O3P, charge -1, SMILES [H]OP(=O)([O-])C([H])([H])[H]
- O2 (MNXM735438; chebi:15379), O2, charge 0, SMILES O=O
- CO2 (MNXM13; chebi:16526), CO2, charge 0, SMILES O=C=O
- succinate (MNXM25; chebi:30031), C4H4O4, charge -2, SMILES O=C([O-])CCC(=O)[O-]
- hydroxymethylphosphonate (MNXM5787; chebi:71199), CH4O4P, charge -1, SMILES [H]OC([H])([H])P(=O)([O-])O[H]
EC numbers: 1.14.11.71 (methylphosphonate hydroxylase)

The same reaction in each source database:
- KEGG R12452 (methylphosphonate,2-oxoglutarate:oxygen oxidoreductase (1-hydroxylating)): Methylphosphonate + 2-Oxoglutarate + Oxygen <=> Hydroxymethylphosphonate + Succinate + CO2
- MetaCyc RXN-20740: methylphosphonate + dioxygen + 2-oxoglutarate => (hydroxymethyl)phosphonate + succinate + CO2
- Rhea 60116: methylphosphonate + 2-oxoglutarate + O2 = hydroxymethylphosphonate + succinate + CO2
